PTPRO (Homo sapiens): relations recorded in Comparative Toxicogenomics Database
This database curates links between chemicals and genes. Its gene-to-gene pairs are inferred by rule, often only because both genes are linked to the same chemical, so the cited papers may not show a direct effect.

PTPRO has its expression controlled by ESR1 [PMID 15223131]; ESR2 [PMID 19095770]; NOG [PMID 27188386]; TGFB1 [PMID 30165855].
PTPRO is affected by 17beta-estradiol [PMID 15223131, 19095770, 30165855]; Arsenic Trioxide [PMID 26705709]; N(alpha)-methyl-L-tryptophan [PMID 31054353]; N-methyl-4-phenylpyridinium [PMID 24810058]; S-(1,2-dichlorovinyl)-L-cysteine [PMID 35811015]; Selenium [PMID 19244175]; Vincristine [PMID 23649840]; Vitamin E [PMID 19244175]; acrylamide [PMID 28959563, 32763439]; aflatoxin B1 [PMID 27153756]; all-trans-retinoic acid [PMID 33167477]; benzo[a]pyrene [PMID 27901495]; bisphenol A [PMID 15223131, 25181051, 30816183, 31601247, 32528016]; clothianidin [PMID 29044138]; cobalt dichloride [PMID 19376846]; copper(II) chloride [PMID 17211630]; diallyl trisulfide [PMID 34995734]; dorsomorphin [PMID 27188386]; entinostat [PMID 26272509, 27188386]; fonofos [PMID 22847954]; formaldehyde [PMID 23649840]; fulvestrant [PMID 31601247]; lead diacetate [PMID 22839698]; lipopolysaccharide [PMID 35811015]; methyl methanesulfonate [PMID 23649840].
PTPRO is affected by methylmercury chloride [PMID 23103053, 23179753, 28001369]; nickel atom [PMID 25583101]; panobinostat [PMID 26272509, 27188386]; parathion [PMID 22847954]; phenylmercury acetate [PMID 26272509, 27188386]; rotenone [PMID 29955902]; tamoxifen [PMID 19095770]; terbufos [PMID 22847954]; valproic acid [PMID 15901671, 23179753, 27188386, 28001369]; zinc protoporphyrin [PMID 22839698].
PTPRO is in a complex with ESR2; FOS; JUN.